# WR 1065
KEGG compound C07651
Also called: 2-[(3-Aminopropyl)amino]ethanethiol

## Properties
* Formula: C5H14N2S
* Exact mass: 134.0878
* Mol weight: 134.2431

## Cross-references
* CAS: 31098-42-7
* PubChem: 9853
* ChEBI: 72583
* PDB-CCD: UGH[PDBj]
* NIKKAJI: J248.022K
